Pathway figure: General mechanism of intracellular gustatory response
Paper: Odorant and Taste Receptors in Sperm Chemotaxis and Cryopreservation: Roles and Implications in Sperm Capacitation, Motility and Fertility. Malik Ahsan Ali, et al. Genes (Basel). 2021 Apr;12(4):488. PMC8065900, F3

Caption: General mechanism of intracellular gustatory response. When tastant molecules combine with trans-membrane GPCR and the complex cytosolic subunit of βγ, Ggust, and Gγ13 cause conversion of ATP and PIP2 (with PLCβ, phospholipase Cβ) into cAMP and IP3, respectively. This IP3 mediated the increase of Ca2+ inside the cell through opening of channels in the Ca2+ storing organelles of cell, i.e., endoplasmic reticulum (not shown in the figure). This increased Ca2+ opens the TRPM5 channels which allow entry of Na+ ions. Both these positive ions change the membrane potential. Similarly, conversion of ATP into cAMP causes opening of AC channels which affects the downstream channels which may be similar to olfactory transduction signaling pathway. PLCβ, phospholipase Cβ; PIP2, phosphatidylinositol 4,5-bisphosphate; IP3, inositol 1,4,5-triphosphate; DAG, diacylglycerol; ATP, adenosine triphosphate; cAMP, cyclic adenosine monophosphate.
